Pathway figure: Simple schema of the IGF pathway and approaches to its inhibition
Paper: Targeting the Insulin-Like Growth Factor Pathway in Rhabdomyosarcomas: Rationale and Future Perspectives. Ana Sofia Martins, et al. Sarcoma. 2011;2011:209736. PMC3061277, F1
Text mining of the figure suggests these Homo sapiens genes: IGF1, IGF2, BAD, MTOR

Caption: A simple schema of the IGF pathway and approaches to its inhibition. Insulin, IGF2 and IGF1 bind to their specific receptors including IGF1R, IGF2R, IR and hybrid receptors. Ligand binding results in the autophosphorylation of the tyrosine residues on each receptor, leading to recruitment of the adaptor proteins IRS and Shc to the receptor β-subunits intracellular domains. This process activates different signaling cascades through the PI3K-AKT and the RAS/RAF/MEK/ERK pathways resulting in stimulation of translation and cell cycle progression, increased proliferation and growth and inhibition of apoptosis. The dashed arrows indicate potential feedback mechanisms and points for strategic intervention to inhibit IGF1R signaling using anti-IGF1R mAbs or tyrosine kinase inhibitors (TKIs). Relevant downstream intracellular tyrosine kinase proteins to inhibit include PI3K, AKT, RAF, MEK and mTOR.
